Hypothetical model showing how alpha1-antitrypsin (AAT) may affect staurosporine (STS)-induced apoptosis and autophagy in NSCLC cells
Potential Roles of Acute Phase Proteins in Cancer: Why Do Cancer Cells Produce or Take Up Exogenous Acute Phase Protein Alpha1-Antitrypsin?. Sabina Janciauskiene, et al. Front Oncol. 2021;11:622076. PMC7933442, F1

Hypothetical model showing how alpha1-antitrypsin (AAT) may affect staurosporine (STS)-induced apoptosis and autophagy in NSCLC cells. Intracellular entry of AAT occurs constitutively based on lipid raft independent pathways, namely clathrin-mediated, or lipid rafts-dependent, which include caveolae- and flotilin-dependent endocytosis. The AAT could be sequestered into clathrin-coated pits by binding to LRP1 (low-density lipoprotein receptor related protein 1) and SR-BI (scavenger receptor class b type I). Alternatively, AAT can associate with caveolin or flotilin 1/2-postive lipid rafts. All entry pathways might generate AAT-containing vesicles fusing with early endosomes and lysosomes from which—by unknown mechanisms - AAT escapes into the cytoplasm (green structure). There, AAT could affect cancer cell responses to cytotoxic drugs, like STS (staurosporine). STS activates autophagy by inhibiting mTOR (mammalian target of rapamycin), which allows Beclin-1/PI 3-kinase complex formation, increases LC3-II/LC3-I ratio, p62 degradation in autolysosomes and downregulation of Fli I (Flightless I), a controller of p62-LC3 interaction. Indeed, AAT seems to block different steps required for STS to induce autophagy. Potentially, AAT may also interfere with Atg5-Atg12 complex required for the formation of autophagosomes or recruitment of LC-3 to autophagosomes (green structures). As an inducer of apoptosis, STS acts through the activation of the mitochondrial apoptotic pathway. STS causes the aggregation of Bax/Bak and the release of cytochrome c that binds to Apaf-1 (apoptotic protease-activating factor 1) allowing apoptosome assembly and the recruitment of procaspase-9 to the apoptosome. In this scenario AAT might inhibit activation of procaspases-8, -9, -3 preventing Beclin-1/Atg5 degradation and activation of CAD (caspase-activated DNase). A crosstalk between STS-induced autophagy and apoptosis is in part mediated by p62 and beclin-1. Finding that AAT by itself strongly reduces p62 levels but prevents p62 reduction in STS-treated cells suggests that cancer cells utilize AAT to regulate apoptosis and autophagy dependent on the situation. Under basal conditions, AAT as a reducer of p62 protein levels (also important for the activation of procaspase-8), might activate autophagy as a cytoprotective pathway. In the setting when cancer cells face pro-apoptotic activation, autophagy inhibition may become a strategy to escape apoptosis.

Automatic matches of the figure's words to Homo sapiens gene names (unchecked): LRP1, STS, F2, MTOR, CAD, ATG5
